Organism: Homo sapiens
Source: DisGeNet, disease

Members (4):
ADORA2A, GABRB3, LMX1B, MEIS1

Category: Nonorganic Insomnia